ALKBH8 (Homo sapiens): relations recorded in HumanCyc
Pathway Commons derived these pairs by rule from the database's reactions. Any PMIDs belong to those reactions, and may not test the pair.

ALKBH8 catalyses a step that follows the step catalysed by MAT1A [PMID 9175157, 10514445, 10644686, 12163696, 20123966, 20308323]; MAT2A [PMID 9175157, 10514445, 10644686, 12163696, 20123966, 20308323]; MAT2B [PMID 9175157, 10514445, 10644686, 12163696, 20123966, 20308323].
ALKBH8 catalyses a step that precedes the step catalysed by AHCY [PMID 9586999, 12590576, 15024124, 18769049, 20123966, 20308323]; AHCYL1 [PMID 20123966]; AHCYL2 [PMID 20123966]; CTU1 [PMID 19151091, 20123966]; CTU2 [PMID 19151091, 20123966].
ALKBH8 controls consumption of S-adenosyl-L-methionine zwitterion [PMID 20123966, 20308323].
ALKBH8 controls production of S-adenosyl-L-homocysteine zwitterion [PMID 20123966, 20308323].
ALKBH8 is in a complex with TRMT112 [PMID 14681455, 20123966, 20308323, 34948388].